C1orf94 (chromosome 1 open reading frame 94)
Signalling relations curated in SPIKE. Organism: Homo sapiens.

Interacts with: ATXN1 (Y2H) [PMID 16713569, 17145710]; UBQLN4 (Y2H) [PMID 16713569, 17145710]